A KEGG ortholog group

[Reactions catalysed]
Geranyl diphosphate + H2O <=> Geranyl phosphate + Orthophosphate (R11551)

[Pathways]
Monoterpenoid biosynthesis (map00902)
Biosynthesis of secondary metabolites (map01110)

[Functional classification]
Enzymes > 3. Hydrolases > 3.6  Acting on acid anhydrides > 3.6.1  In phosphorus-containing anhydrides > 3.6.1.68  this ortholog

Name of this ortholog: geranyl diphosphate phosphohydrolase
KEGG ortholog K20986
Symbol: NUDX1
EC: 3.6.1.68

[References]
Magnard JL et al. PLANT VOLATILES. Biosynthesis of monoterpene scent compounds in roses. Science 349:81-3 (2015) PMID:26138978
